pyrimidine deoxyribonucleosides salvage
Source: HumanCyc, through Pathway Commons. Organism: Homo sapiens.
Genes (5): CDA, DCK, TK1, TK2, TYMS
Small molecules (9): 2'-deoxycytidine; 2'-deoxycytosine 5'-monophosphate(2-); 2'-deoxyuridine; ammonium; dTMP(2-); dUMP(2-); nucleoside 5'-diphosphate(3-); nucleoside 5'-triphoshate; thymidine
The pairs below are inferred automatically from reactions and complexes. Any citations are for those, not for the pair itself.

Binary relations derived from the pathway's reactions:
CDA catalyses a step that precedes the step catalysed by TK1 [PMID 7923172, 8001985, 8422236, 9342341, 12535661, 14744791 and 2 more]; TK2 [PMID 7923172, 8001985, 8422236, 9342341, 9989599, 12535661 and 2 more].
TK1 catalyses a step that precedes the step catalysed by TYMS [PMID 2243092, 2656695, 9342341, 12535661, 14967037, 15611477].
TK2 catalyses a step that precedes the step catalysed by TYMS [PMID 2243092, 2656695, 9342341, 9989599, 12535661, 14967037].
2'-deoxycytidine is consumed under control of CDA [PMID 7923172, 8001985, 8422236, 14744791, 15087440, 15689149]; DCK [PMID 1406603, 1996353, 2539852, 2542307, 2548513, 2844225 and 6 more].
2'-deoxyuridine is consumed under control of TK1 [PMID 9342341, 12535661, 15611477]; TK2 [PMID 1063125, 1597187, 2026611, 9342341, 9989599, 11812127 and 1 more].
nucleoside 5'-triphoshate is consumed under control of DCK [PMID 1406603].
thymidine is consumed under control of TK1 [PMID 1063125, 2026611, 3335503, 3372530, 8340387, 15733844]; TK2 [PMID 1063125, 1597187, 2026611, 9342341, 9989599, 12535661].
dUMP(2-) is consumed under control of TYMS [PMID 2243092, 2656695, 11278511, 14967037].
2'-deoxycytidine is used to produce 2'-deoxyuridine, ammonium [PMID 7923172, 8001985, 8422236, 14744791, 15087440, 15689149]; 2'-deoxycytosine 5'-monophosphate(2-) [PMID 213049, 265735, 1063125, 1406603, 1597187, 1657002 and 16 more]; nucleoside 5'-diphosphate(3-).
2'-deoxyuridine is used to produce dUMP(2-) [PMID 1063125, 1597187, 2026611, 9342341, 9989599, 11812127 and 1 more].
nucleoside 5'-triphoshate is used to produce 2'-deoxycytosine 5'-monophosphate(2-), nucleoside 5'-diphosphate(3-).
thymidine is used to produce dTMP(2-) [PMID 1063125, 1597187, 2026611, 3335503, 3372530, 8340387 and 2 more].
dUMP(2-) is used to produce dTMP(2-) [PMID 2656695, 11278511].
CDA controls production of 2'-deoxyuridine, ammonium [PMID 7923172, 8001985, 8422236, 14744791, 15087440, 15689149].
DCK controls production of 2'-deoxycytosine 5'-monophosphate(2-) [PMID 1406603, 1996353, 2539852, 2542307, 2548513, 2844225 and 6 more]; nucleoside 5'-diphosphate(3-) [PMID 1406603].
TK1 controls production of dUMP(2-) [PMID 9342341, 12535661, 15611477]; dTMP(2-) [PMID 1063125, 2026611, 3335503, 3372530, 8340387, 15733844].
TK2 controls production of dUMP(2-) [PMID 1063125, 1597187, 2026611, 9342341, 9989599, 11812127 and 1 more]; dTMP(2-) [PMID 1063125, 1597187, 2026611, 9989599].
TYMS controls production of dTMP(2-) [PMID 2656695, 11278511].
2'-deoxycytidine reacts with nucleoside 5'-triphoshate.